EC 1.1.3.30: polyvinyl-alcohol oxidase (BRENDA)
Reaction: polyvinyl alcohol + O2 = Oxidized polyvinyl alcohol + H2O2
Class: Oxidoreductases > Acting on the CH-OH group of donors > With oxygen as acceptor
Synonyms: BAY15_3292, dehydrogenase, polyvinyl alcohol, periplasmic poly(vinyl alcohol) dehydrogenase, polyvinyl alcohol dehydrogenase, polyvinylalcohol dehydrogenase, PVA dehydrogenase, PVA oxidase, PVADH

Shimao, M.; Nishimura, Y.; Kato, N.; Sakazawa, C. Localization of polyvinyl alcohol oxidase produced by a bacterial symbiont, Pseudomonas sp. strain VM15C (1985), Appl. Environ. Microbiol., 49, 8-10.
Organisms: Pseudomonas sp., Pseudomonas sp. O-3, Pseudomonas sp. VM15C
Protein: in symbiotic culture with Pseudomonas putida during PVA utilization [Pseudomonas sp.]
Natural substrates and products: polyvinyl alcohol + O2 -> oxidized polyvinyl alcohol + H2O2 [Pseudomonas sp., Pseudomonas sp. O-3, Pseudomonas sp. VM15C]
Localisation: extracellular (amount depending on growth rate) [Pseudomonas sp.]; periplasm (membrane-bound amount depending on growth rate, 50% of enzyme activity is localized on cytoplasmic membrane) [Pseudomonas sp.]
Source tissue: culture supernatant [Pseudomonas sp.]

Shimao, M.; Onishi, S.; Kato, N.; Sakazawa, C. Pyrroloquinoline quinone-dependent cytochrome reduction in polyvinyl alcohol-degrading Pseudomonas sp. strain VM15C (1989), Appl. Environ. Microbiol., 55, 275-278.
Organisms: no activity in Pseudomonas sp., no activity in Pseudomonas sp. VM15C, Pseudomonas sp.
Protein: strain N1 [no activity in Pseudomonas sp., no activity in Pseudomonas sp. VM15C]; in symbiotic culture with Pseudomonas putida during PVA utilization [Pseudomonas sp.]
Natural substrates and products: polyvinyl alcohol + O2 -> oxidized polyvinyl alcohol + H2O2 [Pseudomonas sp.]
Cofactors: no requirement for pyrroloquinoline quinone (PQQ) as does the PQQ-dependent PVA dehydrogenase [Pseudomonas sp.]
Localisation: extracellular (amount depending on growth rate) [Pseudomonas sp.]; periplasm [Pseudomonas sp.]
Source tissue: culture supernatant [Pseudomonas sp.]

Shimao, M.; Ninomiyaaa, K.; Kuno, O.; Kato, N.; Sakazawa, C. Existence of a novel enzyme, pyrroloquinoline quinone-dependent polyvinyl alcohol dehydrogenase, in a bacterial symbiont, Pseudomonas sp. strain VM15C (1986), Appl. Environ. Microbiol., 51, 268-275.
Organisms: Pseudomonas sp., Pseudomonas sp. VM15C
Protein: in symbiotic culture with Pseudomonas putida during PVA utilization [Pseudomonas sp.]
Natural substrates and products: polyvinyl alcohol + O2 -> oxidized polyvinyl alcohol + H2O2 [Pseudomonas sp., Pseudomonas sp. VM15C]
Substrates and products: 2,5-hexanediol + O2 -> 2,5-hexanedione + H2O2 (4.9% of activity with polyvinyl alcohol) [Pseudomonas sp.]; 2-hexanol + O2 -> 2-hexanone + H2O2 (101% of activity with polyvinyl alcohol) [Pseudomonas sp., Pseudomonas sp. VM15C]; 2-pentanol + O2 -> 2-pentanone + H2O2 (58% of activity with polyvinyl alcohol) [Pseudomonas sp., Pseudomonas sp. VM15C]; 2-propanol + O2 -> acetone + H2O2 (4.9% of activity with polyvinyl alcohol) [Pseudomonas sp., Pseudomonas sp. VM15C]; 4-heptanol + O2 -> 4-heptanone + H2O2 (91% of activity with polyvinyl alcohol) [Pseudomonas sp., Pseudomonas sp. VM15C]
Cofactors: no requirement for pyrroloquinoline quinone (PQQ) as does the PQQ-dependent PVA dehydrogenase [Pseudomonas sp.]
Specific activity: 1.68 µmol/min/mg (polyvinyl alcohol) [Pseudomonas sp.]
Localisation: extracellular (amount depending on growth rate) [Pseudomonas sp.]; periplasm [Pseudomonas sp.]
Source tissue: culture supernatant [Pseudomonas sp.]
Molecular weight: 31000 Da (gel filtration) [Pseudomonas sp.]
Temperature optimum: 30 °C (assay at) [Pseudomonas sp.]

Kawagoshi, Y.; Fujita, M. Purification and properties of polyvinyl alcohol oxidase with broad substrate range obtained from Pseudomonas vesicularis var. povalolyticus PH (1997), World J. Microbiol. Biotechnol., 13, 273-277.
Organisms: Brevundimonas vesicularis
Protein: var. povalolyticus PH
Natural substrates and products: polyvinyl alcohol + O2 -> oxidized polyvinyl alcohol + H2O2
Substrates and products: 1,3-butanediol + O2 -> 1,3-butanedione + H2O2 (3.8% of activity with polyvinyl alcohol); 2,4-pentanediol + O2 -> 2,4-pentanedione + H2O2 (19.3% of activity with polyvinyl alcohol); 2,5-hexanediol + O2 -> 2,5-hexanedione + H2O2 (3.8% of activity with polyvinyl alcohol); 2-butanol + O2 -> 2-butanone + H2O2 (47.3% of activity with polyvinyl alcohol); 2-hexanol + O2 -> 2-hexanone + H2O2 (65.4% of activity with polyvinyl alcohol); 2-pentanol + O2 -> 2-pentanone + H2O2 (36.3% of activity with polyvinyl alcohol); 2-propanol + O2 -> acetone + H2O2 (3.5% of activity with polyvinyl alcohol); 3-butanol + O2 -> 3-butanone + H2O2 (14.6% of activity with polyvinyl alcohol); 3-heptanol + O2 -> 3-heptanone + H2O2 (68.8% of activity with polyvinyl alcohol); 3-hexanol + O2 -> 3-hexanone + H2O2 (47.3% of activity with polyvinyl alcohol); 4-decanol + O2 -> 4-decanone + H2O2 (100% of activity with polyvinyl alcohol); 4-heptanol + O2 -> 4-heptanone + H2O2 (75.1% of activity with polyvinyl alcohol); benzyl alcohol + O2 -> benzaldehyde + H2O2 (13.7% of activity with polyvinyl alcohol); cyclohexanol + O2 -> cyclohexanal + H2O2 (41.8% of activity with polyvinyl alcohol)
Metals and ions: Fe2+ (1 mol iron/mol enzyme)
Inhibitors (-): EDTA (1 mM, 23% inhibition); Fe2+ (1 mM, 88% inhibition); Hg2+ (1 mM, 93% inhibition); Sn2+ (1 mM, 89% inhibition); Thiourea (1 mM, 20% inhibition)
Specific activity: 0.7 µmol/min/mg
Subunits: monomer (1 * 85000, SDS-PAGE)
Molecular weight: 75000 Da (gel filtration); 85000 Da (1 * 85000, SDS-PAGE)
pH optimum: 10
pH range: 7-11 (almost constant activity in this range)
Temperature optimum: 40 °C
Temperature range: 35-45 °C
pH stability: 6-10 (stable for at least 24 h at 30°C)
Thermal stability: 45 °C (stable for 30 min, complete loss of activity after 30 min at 60°C)
Purification: Q-Sepharose, AF blue Toyopearl, Q-Sepharose

Yamatsu, A.; Matsumi, R.; Atomi, H.; Imanaka, T. Isolation and characterization of a novel poly(vinyl alcohol)-degrading bacterium, Sphingopyxis sp. PVA3 (2006), Appl. Microbiol. Biotechnol., 72, 804-811.
Organisms: Sphingopyxis sp., Sphingopyxis sp. PVA3
Natural substrates and products: polyvinyl alcohol + O2 -> oxidized polyvinyl alcohol + H2O2 (the enzyme is involved in polyvinyl alcohol-degradation) [Sphingopyxis sp., Sphingopyxis sp. PVA3]
Substrates and products: polyvinyl alcohol + O2 -> oxidized polyvinyl alcohol + H2O2 [Sphingopyxis sp., Sphingopyxis sp. PVA3]
Source tissue: the organism grows on polyvinyl alcohol, n-butanol, n-pentanol, n-hexanol, n-heptanol, n-tridecanol, n-tetradecanol, and n-hexadecanol as sole carbon source, but not on aromatic and alkane compounds [Sphingopyxis sp.]
pH optimum: 7.2 (assay at) [Sphingopyxis sp.]
Names used: PVA oxidase [Sphingopyxis sp.]

Hirota-Mamoto, R.; Nagai, R.; Tachibana, S.; Yasuda, M.; Tani, A.; Kimbara, K.; Kawai, F. Cloning and expression of the gene for periplasmic poly(vinyl alcohol) dehydrogenase from Sphingomonas sp. strain 113P3, a novel-type quinohaemoprotein alcohol dehydrogenase (2006), Microbiology, 152, 1941-1949.
Organisms: Sphingopyxis sp.
Protein: pvadh (Q588Z1) (gene pvadh; gene pvadh or pvaA)
Substrates and products: 1,3-butanediol + O2 -> ? (low activity); 2,4-pentanediol + O2 -> ? (low activity); cyclohexanediol + O2 -> ? (low activity); no activity with primary nor secondary alcohols; polypropylene glycol + O2 -> ?; polyvinyl alcohol + O2 -> oxidized polyvinyl alcohol + H2O2 (substrate PVA117); pyrroloquinoline quinone + O2 -> ? (low activity)
Metals and ions: Ca2+ (high activation); Mg2+ (activates, the activation by Mg2+ is less than 80% of the activation by Ca2+)
Activators (+): pyrroloquinoline quinone (absolutely required for activity, one mole of PQQ is bound to one mole of apoenzyme)
Specific activity: 18 µmol/min/mg (purified recombinant enzyme, substrate PVA117)
Localisation: periplasm
Subunits: monomer (1 * 68000, recombinant enzyme, SDS-PAGE); the enzyme possesses a conserved superbarrel domain SD, probable PQQ-binding amino acids in the SD and a hem-binding domain HBD
Molecular weight: 68000 Da (recombinant enzyme, gel filtration)
pH optimum: 7.2-7.4 (dependent on buffer system, recombinant enzyme)
Temperature optimum: 37 °C (recombinant enzyme)
Storage: 4°C, purified recombinant enzyme, 20 mM Tris/HCl buffer, pH 8.0, stable for more than a month
Cloning: gene pvadh, DNA and amino acid sequence determination and analysis, sequence comparison, expression of His6-tagged enzyme in Escherichia coli
Purification: recombinant His6-tagged enzyme from Escherichia coli 44fold to homogeneity
Names used: periplasmic poly(vinyl alcohol) dehydrogenase; PVA dehydrogenase; PVADH

Vaclavkova, T.; Ruzicka, J.; Julinova, M.; Vicha, R.; Koutny, M. Novel aspects of symbiotic (polyvinyl alcohol) biodegradation (2007), Appl. Microbiol. Biotechnol., 76, 911-917.
Organisms: no activity in Rhodococcus erythropolis, Sphingomonas sp.
Protein: but supports growth and degradation of polyvinyl alcohol by Sphingomonas sp. [no activity in Rhodococcus erythropolis]; CCM 7450, growth and PVA degradation supported by co-isolated strain Rhodococcus erythropolis OT3 [Sphingomonas sp.]
Substrates and products: polyvinyl alcohol + O2 -> oxidized polyvinyl alcohol + H2O2 (symbiotic biodegradation of polyvinyl alcohol, measured by hydrogen peroxide production) [Sphingomonas sp.]
Activators (+): pyrroloquinoline quinone (essential for polyvinyl alcohol degradation, another yet unknown growth factor supplied by co-isolated Rhodococcus erythropolis strain) [Sphingomonas sp.]
Specific activity: 0.0018 µmol/min/mg (in association with the co-isolated Rhodococcus erythropolis strain, isolate able to degrade 500 mg of polyvinyl alcohol per litre in 2 weeks, no activity on 2-butanol, 2,4-pentanediol, 2-hexanol, 2-heptanol detected) [Sphingomonas sp.]
Localisation: activity associated with cells of co-isolated degrader strain Rhodococcus erythropolis [Sphingomonas sp.]
Names used: PVA oxidase [Sphingomonas sp., no activity in Rhodococcus erythropolis]

Hu, X.; Mamoto, R.; Fujioka, Y.; Tani, A.; Kimbara, K.; Kawai, F. The pva operon is located on the megaplasmid of Sphingopyxis sp. strain 113P3 and is constitutively expressed, although expression is enhanced by PVA (2008), Appl. Microbiol. Biotechnol., 78, 685-693.
Organisms: Sphingopyxis sp.
Protein: pvadh (Q588Z1) (polyvinyl alcohol dehydrogenase, part of pva operon)
Natural substrates and products: polyvinyl alcohol + O2 -> oxidized polyvinyl alcohol + H2O2
Substrates and products: polyvinyl alcohol + O2 -> oxidized polyvinyl alcohol + H2O2 (pva operon characterized)
Specific activity: upstream and downstream regions of pva operon sequenced, transcript start and operon size, location on megaplasmid and constitutive expression shown, periplasmic enzyme activities from cells grown in polyvinyl alcohol medium and glucose medium compared, increased expression by addition of polyvinyl alcohol
Localisation: periplasm
Cloning: expressed in Escherichia coli, pCR-XL-TOPO vector
Names used: PVA dehydrogenase; PVADH

Hu, X.; Mamoto, R.; Shimomura, Y.; Kimbara, K.; Kawai, F. Cell surface structure enhancing uptake of polyvinyl alcohol (PVA) is induced by PVA in the PVA-utilizing Sphingopyxis sp. strain 113P3 (2007), Arch. Microbiol., 188, 235-241.
Organisms: Sphingopyxis sp.
Protein: reidentified from Sphingomonas sp. strain 113P3 by taxonomic analysis
Natural substrates and products: polyvinyl alcohol + O2 -> oxidized polyvinyl alcohol + H2O2
Substrates and products: polyvinyl alcohol + O2 -> oxidized polyvinyl alcohol + H2O2 (fluorescein-labelled and unlabelled polyvinyl alcohol, degradation after uptake into the periplasm, associated with ultrastructural changes of cell surface)
Activators (+): pyrroloquinoline quinone (i.e. PQQ, supplemented with polyvinyl alcohol medium at 1 mg/l)
Specific activity: degradation of polyvinyl alcohol measured by iodometry, polyvinyl alcohol oxidase assay, ultrastructural change on the cell surface in polyvinyl alcohol-containing media shown by Scanning electron microscopy, binding studies of fluorescein-labelled polyvinyl alcohol onto the cell surface, induction of structural surface changes by polyvinyl alcohol identifed
Localisation: periplasm (extracellular or cell-associated enzyme activity undetectable in strain 113P3)
pH optimum: 7.2 (activity assay at)
Temperature optimum: 30 °C (activity assay at)

Kawai, F.; Hu, X. Biochemistry of microbial polyvinyl alcohol degradation (2009), Appl. Microbiol. Biotechnol., 84, 227-237.
Organisms: Brevundimonas vesicularis, Brevundimonas vesicularis PD, Brevundimonas vesicularis PH, Geotrichum sp., Geotrichum sp. WF9101, Microbacterium barkeri, Microbacterium barkeri KCCM10507, no activity in Alcaligenes faecalis, no activity in Alcaligenes faecalis KK314, Paenibacillus amylolyticus, Paenibacillus amylolyticus KCCM 10508, Penicillium sp., Penicillium sp. WSH02-21, Priestia megaterium, Priestia megaterium BX1, Streptomyces venezuelae, Streptomyces venezuelae GY1, Pseudomonas sp., Sphingomonas sp., Sphingopyxis sp.
Protein: strains O3, VM15C, and A-41 [Pseudomonas sp.]; strains TJ7 and SA3 [Sphingomonas sp.]; strain PVA3, no activity in strain 113P3 [Sphingopyxis sp.]
Natural substrates and products: polyvinyl alcohol + O2 -> oxidized polyvinyl alcohol + H2O2 [Priestia megaterium, Pseudomonas sp., Streptomyces venezuelae, Penicillium sp., Microbacterium barkeri, Sphingomonas sp., Brevundimonas vesicularis, Paenibacillus amylolyticus, Geotrichum sp., Sphingopyxis sp., Brevundimonas vesicularis PD, Brevundimonas vesicularis PH, Priestia megaterium BX1, Streptomyces venezuelae GY1, Geotrichum sp. WF9101, Microbacterium barkeri KCCM10507, Paenibacillus amylolyticus KCCM 10508, Penicillium sp. WSH02-21]
Activators (+): the enzyme is induced by polyvinyl alcohol [Streptomyces venezuelae, Brevundimonas vesicularis]; the enzyme is induced by polyvinyl alcohol in strain O3, but is constitutive in strain VM15C [Pseudomonas sp.]
Localisation: extracellular (the enzyme is excreted) [Streptomyces venezuelae]
Source tissue: strain BX1 grows on PVA as a mixed culture with another strain PN19. Strain BX1 has PVA oxidase activity but has no PQQ-dependent PVA-DH and the mixed culture accumulates depolymerized PVA in the culture supernatant [Priestia megaterium]; the enzyme is induced by polyvinyl alcohol in strain O3, but is constitutive in strain VM15C [Pseudomonas sp.]
Purification: native enzyme from strain O3 [Pseudomonas sp.]; native enzyme from strain PD [Brevundimonas vesicularis]
Names used: PVA oxidase [Priestia megaterium, Pseudomonas sp., Streptomyces venezuelae, Penicillium sp., Microbacterium barkeri, Sphingomonas sp., Brevundimonas vesicularis, Paenibacillus amylolyticus, Geotrichum sp., Sphingopyxis sp.]

Li, M.; Du, G. Purification and enzymatic properties of polyvinyl alcohol dehydrogenase (2014), Chin. J. Proc. Engin., 14, 1015-1019.
Organisms: Priestia megaterium
Natural substrates and products: polyvinyl alcohol + O2 -> oxidized polyvinyl alcohol + H2O2
Molecular weight: 134300 Da (gel filtration)
pH optimum: 7.5
Temperature optimum: 35 °C
Purification: ammonium sulfate precipitation and Q-Sepharose column chromatography
Names used: polyvinyl alcohol dehydrogenase; PVADH

Wei, Y.; Fu, J.; Wu, J.; Jia, X.; Zhou, Y.; Li, C.; Dong, M.; Wang, S.; Zhang, J.; Chen, F. Bioinformatics analysis and characterization of highly efficient polyvinyl alcohol (PVA)-degrading enzymes from the novel PVA degrader Stenotrophomonas rhizophila QL-P4 (2018), Appl. Environ. Microbiol., 84, e01898 .
Organisms: Stenotrophomonas rhizophila
Protein: A0A1B2N825
Substrates and products: no substrate: vinyl alcohol oligomer; polyvinyl alcohol + O2 -> oxidized polyvinyl alcohol + H2O2
Cofactors: no requirement for pyrroloquinoline quinone
KM: 0.0017 mM for polyvinyl alcohol (pH 7.2, 30°C, absence of pyrroloquinoline quinone); 0.0017 mM for polyvinyl alcohol (pH 7.2, 30°C, presence of pyrroloquinoline quinone)
kcat: 44.7 s-1 for polyvinyl alcohol (pH 7.2, 30°C, presence of pyrroloquinoline quinone); 45.3 s-1 for polyvinyl alcohol (pH 7.2, 30°C, absence of pyrroloquinoline quinone)
kcat/KM: 26700 mM-1 s-1 for polyvinyl alcohol (pH 7.2, 30°C, absence of pyrroloquinoline quinone); 26700 mM-1 s-1 for polyvinyl alcohol (pH 7.2, 30°C, presence of pyrroloquinoline quinone)
Function: physiological function (knocking out BAY15_3292 results in a significant decline in polyvinyl alcohol-degrading activity)
Localisation: extracellular; soluble
Names used: BAY15_3292; polyvinylalcohol dehydrogenase